Relations of Homo sapiens N-[(E)-4-ammoniobutylidene]propane-1,3-diaminium in HumanCyc, through Pathway Commons
The pairs below are inferred automatically from reactions and complexes. Any citations are for those, not for the pair itself.

N-[(E)-4-ammoniobutylidene]propane-1,3-diaminium is produced from spermidine(3+) [PMID 9188485].